One-carbon metabolism and methotrexateMTX enters the cell via the reduced folate carrier (RFC[1]) by using an endocytic pathway activated by a folate receptor (FOLR [A, ƴ]) (a) (; )
Neurocognitive Late Effects of Chemotherapy in Survivors of Acute Lymphoblastic Leukemia: Focus on Methotrexate. Ellen van der Plas, et al. J Can Acad Child Adolesc Psychiatry. 2015 Winter;24(1):25-32. PMC4357331, Figure 1

One-carbon metabolism and methotrexateMTX enters the cell via the reduced folate carrier (RFC[1]) by using an endocytic pathway activated by a folate receptor (FOLR [α, ƴ]) (a) (; ). MTX inhibits the enzyme dihydrofolate reductase (DHFR), blocking the the conversion of dihydrofolate (DHF) to tetrahydrofolate (THF), both in nuclear and cytoplasmic OCM (b). The resulting reduction of thymidylate synthesis leads to inhibited DNA synthesis and consequenty limits cancer cell proliferation (c). MTX-induced depletion of THF pools blocks the main pathway to remethylate homocysteine to methionine (e), which could result in an excess of homocysteine (f). To compensate for a loss in folate, a choline-dependent scavenger pathway (g) may be recruited to release the required methyl groups to regenerate SAM. Choline is usually anchored in the cell membrane in the form of phosphatidylcholine (PCh) and phosphatidynisitol (PI). The release of choline from the membrane to support methylation reactions may reduce the amount of phospholipids such as sphingomeylin (SM).One-carbon metabolism requires a number of enzymes (black boxes), including dihydrofolate reductase (DHFR), serine hydroxymethyltransferase (SHMT1 and 2), methylenetetrahydrofolate dehydrogenase (MTHFD1), methylenetetrahydrofolate reductase (MTHFR), methionine synthase reductase (MTRR), methionine synthase (MTR), cystathionine beta synthase (CBS), thymidylate synthetase (TYMS), and betaine-homocysteine S-methyltransferase (BHMT). The black ovals labeled B2/6/12 refer to B vitamins. The reductive regeneration of B12 cofactor is essential for maintaining MTR in a functional state ().SAH =S-adenosylhomocysteine; CH2-THF = 5,10-Methylenetetrahydrofolate; 5-CH3-THF = 5-methyltetrahydrofolate (5-MTHF);(Figure adapted from: ; ; ; ; ).

Text mining of the figure suggests these Homo sapiens genes: RFC1, BHMT, MTR, CBS, MTRR, MTHFD1, SHMT1, MTHFR, TYMS, DHFR, SHMT2
